Relations of Homo sapiens NPY6R in Comparative Toxicogenomics Database, through Pathway Commons

NPY6R is affected by Arsenic Trioxide [PMID 20458559]; benzo[a]pyrene [PMID 27901495]; cyclosporin A [PMID 20106945]; doxorubicin [PMID 29803840]; fipronil [PMID 28991164]; paracetamol [PMID 29067470]; valproic acid [PMID 29154799].